MNXR161808: Phospholipid: diacylglycerol acyltransferase (18:1(9Z)/16:1(9Z)/16:1(9Z))

Reaction: 1-18:1(9Z)-2-lysophosphatidylcholine + Triacylglycerol (18:1(9Z)/16:1(9Z)/16:1(9Z)) = Phosphatidylcholine(18:1(9Z)/16:1(9Z)) + 1,2-Diacyl-sn-glycerol (1-(9Z)-octadecenoyl,2-(9Z)-hexadecenoyl, 18:1(9Z)/16:1(9Z))
Not balanced or not checked.
Compounds:
- 1-18:1(9Z)-2-lysophosphatidylcholine (MNXM1091652; biggM:1agpc181)
- Triacylglycerol (18:1(9Z)/16:1(9Z)/16:1(9Z)) (MNXM1094216; biggM:tag1819Z1619Z1619Z)
- Phosphatidylcholine(18:1(9Z)/16:1(9Z)) (MNXM1093764; biggM:pc1819Z1619Z)
- 1,2-Diacyl-sn-glycerol (1-(9Z)-octadecenoyl,2-(9Z)-hexadecenoyl, 18:1(9Z)/16:1(9Z)) (MNXM147343; biggM:12dgr1819Z1619Z)

The same reaction in each source database:
- BiGG PLDAGAT_OLE_HDE_HDE_PC_5_c (Phospholipid: diacylglycerol acyltransferase (18:1(9Z)/16:1(9Z)/16:1(9Z))): 1-18:1(9Z)-2-lysophosphatidylcholine + Triacylglycerol (18:1(9Z)/16:1(9Z)/16:1(9Z)) = 1,2-Diacyl-sn-glycerol (1-(9Z)-octadecenoyl,2-(9Z)-hexadecenoyl, 18:1(9Z)/16:1(9Z)) + Phosphatidylcholine(18:1(9Z)/16:1(9Z))
